MNXR203982: reaction in the MetaNetX namespace

Reaction: CO2 (MNXM13) + 3-oxo-cis-vacc-11-enoyl-[acyl-carrier protein] (MNXM1563602) + acyl carrier protein (MNXM1563620) = cis-hexadec-9-enoyl-[acyl-carrier protein] (n-C16:1) (MNXM1564011) + Malonyl-[acyl-carrier protein] (MNXM1564024)
Not balanced or not checked.
Compounds:
- CO2 (MNXM13; chebi:16526), CO2, charge 0, SMILES O=C=O
- 3-oxo-cis-vacc-11-enoyl-[acyl-carrier protein] (MNXM1563602; vmhM:3ocvac11eACP), C29H51N2O9PS*, charge -1, SMILES [*]OP(=O)([O-])OCC(C)(C)C(O)C(=O)NCCC(=O)NCCSC(=O)CC(=O)CCCCCCCC=CCCCCCC
- acyl carrier protein (MNXM1563620; vmhM:ACP), H4S*, charge 0, SMILES [H]S[*]([H])([H])[H]
- cis-hexadec-9-enoyl-[acyl-carrier protein] (n-C16:1) (MNXM1564011; vmhM:hdeACP), C27H49N2O8PS*, charge -1, SMILES [*]OP(=O)([O-])OCC(C)(C)C(O)C(=O)NCCC(=O)NCCSC(=O)CCCCCCCC=CCCCCCC
- Malonyl-[acyl-carrier protein] (MNXM1564024; vmhM:malACP), C3H3O3S*, charge 0, SMILES [*]SC(=O)CC(=O)O

The same reaction in each source database:
- VMH 3OAS181: h + Malonyl-[acyl-carrier protein] + cis-hexadec-9-enoyl-[acyl-carrier protein] (n-C16:1) => Carbon dioxide + acyl carrier protein + 3-oxo-cis-vacc-11-enoyl-[acyl-carrier protein]
